Relations of Homo sapiens NOL4 in Comparative Toxicogenomics Database, through Pathway Commons
Gene-to-gene relations here were derived automatically, often by joining two papers through a shared chemical. They need not mean that one gene acts on the other.

NOL4 has its expression controlled by NOG [PMID 27188386].
NOL4 is affected by 2-methylcholine [PMID 21179406]; 2-palmitoylglycerol [PMID 37199045]; O-methyleugenol [PMID 32234424]; aflatoxin B1 [PMID 22100608, 27153756]; belinostat [PMID 26272509, 27188386]; benzo[a]pyrene [PMID 27901495]; bisphenol A [PMID 20170705, 25181051, 31601247]; carbamazepine [PMID 25979313]; coumarin [PMID 35688186]; dorsomorphin [PMID 27188386]; fulvestrant [PMID 31601247]; p-chloromercuribenzoic acid [PMID 27188386]; panobinostat [PMID 26272509, 27188386]; perfluorooctanoic acid [PMID 36326898]; silicon dioxide [PMID 23806026]; sodium arsenite [PMID 28589171]; trichostatin A [PMID 24935251]; valproic acid [PMID 28001369, 29154799].